An enzyme

Reaction:
  (2E,6E)-farnesyl diphosphate + H2O = (2Z,6E)-hedycaryol + diphosphate

Reactions in KEGG:
  trans,trans-Farnesyl diphosphate + H2O <=> (2Z,6E)-Hedycaryol + Diphosphate (R11852)

Substrates:
  (2E,6E)-farnesyl diphosphate; H2O

Products:
  (2Z,6E)-hedycaryol; diphosphate

The enzyme described above: (2Z,6E)-hedycaryol synthase
EC 4.2.3.187
Class: Lyases > Carbon-oxygen lyases > Acting on phosphates
Systematic name: (2E,6E)-farnesyl-diphosphate diphosphate-lyase [cyclizing, (2Z,6E)-hedycaryol-forming]
Also called: HcS

Comment:
  Isolated from the bacterium Kitasatospora setae. The stereochemistry suggests the farnesyl diphosphate rearranges to nerolidyl diphosphate or an equivalent intermediate before cyclization. See also EC 4.2.3.174 (2E,6E)-hedycaryol synthase.

Orthologs:
  (2Z,6E)-hedycaryol synthase (hcs, K23046)

History:
  EC 4.2.3.187 created 2017

References:
  Baer P et al. Hedycaryol synthase in complex with nerolidol reveals terpene cyclase mechanism. Chembiochem 15:213-6 (2014) PMID:24399794
